A biochemical reaction

Equation
UDP-2,4-bis(acetamido)-2,4,6-trideoxy-beta-L-altropyranose + H2O <=> 2,4-Bis(acetamido)-2,4,6-trideoxy-beta-L-altropyranose + UDP

Compounds
H2O (C00001, H2O)
UDP (C00015, C9H14N2O12P2)
UDP-2,4-bis(acetamido)-2,4,6-trideoxy-beta-L-altropyranose (C19971, C19H30N4O16P2)
2,4-Bis(acetamido)-2,4,6-trideoxy-beta-L-altropyranose (C19972, C10H18N2O5)

Substrate-product pairs
UDP / UDP-2,4-bis(acetamido)-2,4,6-trideoxy-beta-L-altropyranose (RC00005)
UDP-2,4-bis(acetamido)-2,4,6-trideoxy-beta-L-altropyranose / 2,4-Bis(acetamido)-2,4,6-trideoxy-beta-L-altropyranose (RC00078)

Pathways
Biosynthesis of various nucleotide sugars (map00541)
Metabolic pathways (map01100)
Biosynthesis of nucleotide sugars (map01250)

Modules
CMP-Pse5Ac7Ac biosynthesis, UDP-GlcNAc => CMP-Pse5Ac7Ac (M01007)

This reaction is UDP-2,4-bis(acetamido)-2,4,6-trideoxy-beta-L-altropyranose hydrolase.
KEGG reaction R09834

Enzymes
UDP-2,4-diacetamido-2,4,6-trideoxy-beta-L-altropyranose hydrolase (EC 3.6.1.57)

Orthologs
UDP-2,4-diacetamido-2,4,6-trideoxy-beta-L-altropyranose hydrolase (pseG, K15897)

Comment
possibly intermediate (2,4-bis(acetamido)-2,4,6-trideoxy-alpha-L-altropyranose)
multi-step reaction (inverting glycoside hydrolysis and non-enzymatic epimerization)

Cross-references
RHEA: 31806
